Organism: Staphylococcus epidermidis ATCC 12228
Source: RegPrecise 3
Regulator type: Transcription factor
Regulation mode: activator
Size: 2 genes in 1 operons
Method: comparative genomics reconstruction; positions are relative to the first gene's start codon

Regulated operons:
- hrtB-hrtA. Site: GTTCATATT-(2)-GTTCATATT at -63 (score 10.1). Genes: hrtB (SE1940): heme ABC transporter, permease protein; hrtA (SE1939): heme ABC transporter, ATP-binding protein.

Regulon: HssR regulon
Biological process: Heme efflux
Effector: HssS, sensor histidine kinase (heme)
Regulator family: OmpR
Regulator locus tag: SE1941
Regulog: HssR - Staphylococcaceae
